Organism: Streptomyces rubellomurinus (strain ATCC 31215)

Member: 2-phosphonomethylmalate synthase, gene frbC, UniProt Q0ZQ46, EC 2.3.3.19
  3-phosphonopyruvate + acetyl-CoA + H2O => (R)-2-(phosphonomethyl)malate + CoA + H(+) [RHEA:52144] PMID:18721747
  Evidence for the pathway: experimental (PMID:18721747)
Member: Phosphoenolpyruvate phosphomutase, gene frbD, UniProt Q0ZQ45, EC 5.4.2.9
  phosphoenolpyruvate + H(+) => 3-phosphonopyruvate [RHEA:17013] PMID:18721747
  Evidence for the pathway: experimental (PMID:18721747)
Member: CMP-5'-(N-hydroxy-3-aminopropyl)phosphonate acetyltransferase, gene frbF, UniProt Q0ZQ43, EC 2.3.1.-
  CMP-5'-(N-hydroxy-3-aminopropyl)phosphonate + acetyl-CoA => CMP-5'-(N-acetyl-N-hydroxy-3-aminopropyl)phosphonate + CoA [RHEA:78495] PMID:20142041, PMID:21865168
  Function: Acetyltransferase involved in the biosynthesis of the phosphonate antibiotic FR-900098, a potent antimalarial agent that acts as an inhibitor of 1-deoxy-D-xylulose 5-phosphate reductoisomerase (DXR), the first enzyme in the nonmevalonate pathway for isoprenoid biosynthesis (PubMed:20142041). Catalyzes the N-acetylation of CMP-5'-(N-hydroxy-3-aminopropyl)phosphonate (CMP-5'-H3APn), leading to the formation of CMP-5'-(N-acetyl-N-hydroxy-3-aminopropyl)phosphonate (CMP-5'-FR-900098) (PubMed:20142041, PubMed:21865168). In vitro, can also catalyze the acetylation of CMP-5'-3-aminopropylphosphonate (CMP-5'-3APn), leading to the formation of CMP-5'-N-acetyl-3-aminopropylphosphonate (CMP-5'-Ac3APn), which is a dead-end in the FR-900098 biosynthetic pathway rather than a true intermediate (PubMed:20142041, PubMed:21865168). Can use the alternative CoA substrates propionyl-CoA, malonyl-CoA and acetoacetyl-CoA, with much lower efficiency (PubMed:21865168).
  Evidence for the pathway: experimental (PMID:18721747, PMID:20142041)
Member: CMP-5'-(3-aminopropyl)phosphonate hydroxylase, gene frbG, UniProt Q0ZQ42, EC 1.14.13.-
  CMP-5'-(3-aminopropyl)phosphonate + NADPH + O2 => CMP-5'-(N-hydroxy-3-aminopropyl)phosphonate + NADP(+) + H2O [RHEA:78491] PMID:20142041
  Cofactors: FAD
  Function: Hydroxylase involved in the biosynthesis of the phosphonate antibiotic FR-900098, a potent antimalarial agent that acts as an inhibitor of 1-deoxy-D-xylulose 5-phosphate reductoisomerase (DXR), the first enzyme in the nonmevalonate pathway for isoprenoid biosynthesis (PubMed:20142041). Catalyzes the N-hydroxylation of CMP-5'-3-aminopropylphosphonate (CMP-5'-3APn) to CMP-5'-(N-hydroxy-3-aminopropyl)phosphonate (CMP-5'-H3APn) (PubMed:20142041). Cannot use CMP-5'-N-acetyl-3-aminopropylphosphonate (CMP-5'-Ac3APn) as a substrate (PubMed:20142041).
  Evidence for the pathway: experimental (PMID:18721747, PMID:20142041)
Member: CMP-5'-(3-aminopropyl)phosphonate synthase, gene frbH, UniProt Q0ZQ41, EC 2.7.7.-, 4.1.1.-
  2-amino-4-phosphonobutanoate + CTP => CMP-5'-(3-amino-3-carboxypropyl)phosphonate + diphosphate [RHEA:78483] PMID:20142041
  CMP-5'-(3-amino-3-carboxypropyl)phosphonate + H(+) => CMP-5'-(3-aminopropyl)phosphonate + CO2 [RHEA:78487] PMID:20142041
  Cofactors: Mg(2+), pyridoxal 5'-phosphate
  Evidence for the pathway: experimental (PMID:18721747, PMID:20142041)
Member: CMP-5'-(N-acetyl-N-hydroxy-3-aminopropyl)phosphonate hydrolase, gene frbI, UniProt Q0ZQ40, EC 3.6.1.-
  CMP-5'-(N-acetyl-N-hydroxy-3-aminopropyl)phosphonate + H2O => 3-(N-acetyl-N-hydroxy)aminopropylphosphonate + CMP + H(+) [RHEA:78499] PMID:20142041
  Cofactors: Mg(2+)
  Evidence for the pathway: experimental (PMID:20142041)
Member: FR-33289 synthase, gene frbJ, UniProt Q0ZQ39, EC 1.14.11.-
  3-(N-acetyl-N-hydroxy)aminopropylphosphonate + 2-oxoglutarate + O2 => (R)-(3-(acetylhydroxyamino)-2-hydroxypropyl)phosphonate + succinate + CO2 [RHEA:78503] PMID:20142041
  Cofactors: Fe(2+)
  Evidence for the pathway: experimental (PMID:20142041)

Pathway: Antibiotic biosynthesis in Streptomyces rubellomurinus (strain ATCC 31215).
